CREB3 (cAMP responsive element binding protein 3)
Homo sapiens, HTRIdb

Content: experimentally verified transcription factor binding to human genes, grouped by technique and paper

Chromatin Immunoprecipitation, PMID 19340300 (1):
CDKN2A
